Cyanoglycoside (cpd12755) in ModelSEED biochemistry

formula C8H11NO6R2, charge 0, mass 219.0; SMILES *C(*)(C#N)O[C@@H]1O[C@H](CO)[C@@H](O)[C@H](O)[C@H]1O

Synonyms: Cyanoglucoside

KEGG C05713

Formed in:
- UDP-glucose + Cyanohydrin <=> UDP + H+ + Cyanoglycoside (rxn06822, EC 2.4.1.178, 2.4.1.63)
Consumed in:
- H2O + Cyanoglycoside <=> D-Glucose + Cyanohydrin (rxn06823, EC 3.2.1.21)
- H2O + Cyanoglycoside <=> beta-D-Glucose + Cyanohydrin (rxn15501, EC 3.2.1.21)
- H2O + Cyanoglycoside <=> Cyanohydrin + alpha-D-Glucose (rxn15502, EC 3.2.1.21)
- H2O + Cyanoglycoside <=> Cyanohydrin + C00293 (rxn31688, EC 3.2.1.21)